L-arginine biosynthesis in Methylobacterium radiotolerans (strain ATCC 27329 / DSM 1819 / JCM 2831 / NBRC 15690 / NCIMB 10815 / 0-1)

Class: Amino-acid biosynthesis

Sub-pathway: L-arginine from L-ornithine and carbamoyl phosphate
Step 3 of 3: Argininosuccinate lyase, gene argH (Mrad2831_4504), UniProt B1M509, EC 4.3.2.1
  2-(N(omega)-L-arginino)succinate = fumarate + L-arginine [RHEA:24020]
  Location: Cytoplasm
  Evidence for the pathway: by sequence model
